L-lysine degradation IX (MetaCyc pathway; reactions matched in BKMS-react)

1. L-lysine + pyruvate = (S)-2-amino-6-oxohexanoate + L-alanine
   enzyme: L-lysine 6-transaminase (EC 2.6.1.36); lysine-pyruvate 6-transaminase (EC 2.6.1.71)
   note: natural substrates
   ids: KEGG R00453; MetaCyc LYSINE--PYRUVATE-6-AMINOTRANSFERASE-RXN; BRENDA BR47707,BS354071
2. (S)-2-aminoadipate 6-semialdehyde = (S)-2,3,4,5-tetrahydropiperidine-2-carboxylate + H2O
   enzyme: L-aminoadipate-semialdehyde dehydrogenase (EC 1.2.1.31) [Homo sapiens ALDH7A1; Mus musculus Aldh7a1; Saccharomyces cerevisiae S288C LYS2]; lysine 6-dehydrogenase (EC 1.4.1.18);  (EC SPONTANEOUS)
   note: spontaneous   the second step of two-step reaction (see R10054, R00446+R02317)   the first step of two-step reaction (see R03102, R02317+R11231 / R03103, R02317+R11232); natural substrates
   ids: KEGG R02317; MetaCyc RXN-8173; BRENDA BS413149
Gene names in square brackets are Swiss-Prot proteins with that EC number.